Ethylbenzene degradation pathway (EAWAG Biocatalysis/Biodegradation Database)

Ethylbenzene Pathway Map
Ethylbenzene often enters the environment as a result of petroleum-based industrial discharges or spills; it can be a component of the "mixed xylene" solutions contained therein. The compound is also used in the manufacturing of styrene and synthetic polymers. The anaerobic degradation of ethylbenzene is documented elsewhere in the UM-BBD, and here the aerobic catabolism proceeds via two primary pathways. Pseudomonas sp. strain NCIB 10643 has been shown to utilize a wide range of n-alkylbenzenes (C2-C7), of which ethylbenzene is a single example. This degradation is initiated by a dioxygenation of the aromatic ring, leading to an extradiol ring cleavage.
It is reported by Lee & Gibson (1996) that napthalene dioxygenase exhibits a highly relaxed substrate specificity and is capable of aerobically degrading ethylbenzene to styrene and/or 2-hydroxyacetophenone. Information concerning the further degradation of 2-hydroxyacetophenone is not available, though 4-hydroxyacetophenone can undergo aerobic biodegradation. Naphthalene dioxygenase has many other catalytic abilities, which are documented in a table of the Reactions of Naphthalene 1,2-Dioxygenase.
Organisms known to start this pathway: Pseudomonas putida 39/D; Pseudomonas sp. NCIB 10643; Pseudomonas sp. NCIB 9816-4.

Reactions in order from the starting compound:
1. ethylbenzene dioxygenase (EC 1.14.12.-): Ethylbenzene + O2 + NADH + H+ => cis-2,3-Dihydroxy-2,3-dihydroethylbenzene + NAD+; rule bt0369: mono-carbon-substituted Benzenoid to 1-substituted-2,3-dihydrodihydroxy Benzenoid; reference: Gibson DT, Gschwendt B, Yeh WK, Kobal VM. Biochemistry (1973) 12(8): 1520-8.
2. naphthalene 1,2-dioxygenase (EC 1.14.12.12): Ethylbenzene => Styrene + 2H+ + 2e-; rule bt0216: Ethylbenzenoid to Styrene derivative; reference: Lee K, Gibson DT. Appl Environ Microbiol (1996) 62(9): 3101-6.
3. naphthalene 1,2-dioxygenase (EC 1.14.12.12): Ethylbenzene + NADH + H+ + O2 => (S)-1-Phenylethanol + NAD+ + H2O; rule bt0242: secondary Aliphatic to secondary Alcohol; reference: Lee K, Gibson DT. Appl Environ Microbiol (1996) 62(9): 3101-6.
4. cis-ethylbenzene glycol dehydrogenase (EC 1.3.1.66): cis-2,3-Dihydroxy-2,3-dihydroethylbenzene + NAD+ => 2,3-Dihydroxyethylbenzene + NADH + H+; rule bt0255: vic-Dihydrodihydroxyaromatic to vic-Dihydroxyaromatic; reference: Gibson DT, Gschwendt B, Yeh WK, Kobal VM. Biochemistry (1973) 12(8): 1520-8.
5. naphthalene 1,2-dioxygenase (EC 1.14.12.12): (S)-1-Phenylethanol + NADH + O2 + H+ => Acetophenone + 2H2O; rule bt0002: secondary Alcohol to Ketone; reference: Lee K, Gibson DT. Appl Environ Microbiol (1996) 62(9): 3101-6.
6. 2,3-dihydroxy-ethylbenzene 1,2-dioxygenase (EC 1.13.11.-): 2,3-Dihydroxyethylbenzene + O2 => 2-Hydroxy-6-oxoocta-2,4-dienoate + H+; rule bt0008: vic-Dihydroxybenzenoid to extradiol ring cleavage; reference: Smith, M. R., & Ratledge, C. (1989). Applied Microbiology and Biotechnology, 32, 68-75.
7. naphthalene 1,2-dioxygenase (EC 1.14.12.12): Acetophenone + NADH + H+ + O2 => 2-Hydroxyacetophenone + NAD+ + H2O; rule bt0332: aliphatic Methyl [H0] to primary Alcohol; reference: Lee K, Gibson DT. Appl Environ Microbiol (1996) 62(9): 3101-6.
8. 2-hydroxy-6-oxoocta-2,4-dienoate hydrolase (EC 3.7.1.-): 2-Hydroxy-6-oxoocta-2,4-dienoate + H2O => cis-2-Hydroxypenta-2,4-dienoate + Propanoate + H+; rule bt0040: 1-Aldo/keto-2,4-diene-5-ol to Carboxylate + 1-ene-4-one; reference: Smith, M. R., & Ratledge, C. (1989). Applied Microbiology and Biotechnology, 32, 68-75.
9. 2-oxopent-4-enoate hydratase (EC 4.2.1.80): cis-2-Hydroxypenta-2,4-dienoate + H2O => 4-Hydroxy-2-oxovalerate; rule bt0021: 1-Oxo 2- or 3-ene derivative to 1-Oxo-3-hydroxy derivative; reference: Lau PC, Bergeron H, Labbe D, Wang Y, Brousseau R, Gibson DT. Gene (1994) 146(1): 7-13.
10. 4-hydroxy-2-oxovalerate aldolase (EC 4.1.3.39): 4-Hydroxy-2-oxovalerate => Acetaldehyde + Pyruvate; rule bt0043: 2-Oxo-4-hydroxycarboxylate to Aldehyde + Pyruvate; reference: Lau PC, Bergeron H, Labbe D, Wang Y, Brousseau R, Gibson DT. Gene (1994) 146(1): 7-13.
Shares reactions with the pathways: 4-Chlorobiphenyl; Styrene; Toluene.

Text map:
       Ethylbenzene            Ethylbenzene            Ethylbenzene
  Pseudomonas putida 39/D     Pseudomonas sp.         Pseudomonas sp.
Pseudomonas sp. NCIB 10643      NCIB 9816-4             NCIB 9816-4
           |                         |                       |
           |                         |                       |
           | ethylbenzene            | naphthalene           | naphthalene
           | dioxygenase             | 1,2-dioxygenase       | 1,2-dioxygenase
           |                         |                       |
           v                         v                       v
    cis-2,3-Dihydroxy-            Styrene             (S)-1-Phenethyl
      2,3-dihydro-                   |                    alcohol
      ethylbenzene                   |                       |
           |                         |                       |
           |                         |                       |
           | cis-ethylbenzene        |                       | naphthalene
           | glycol dehydrogenase    |                       | 1,2-dioxygenase
           |                         |                       |
           v                         v                       v
     2,3-Dihydroxy-                to the              Acetophenone
      ethylbenzene             Styrene Pathway               |
           |                                                 |
           |                                                 |
           | 2,3-dihydroxy-                                  | naphthalene
           | ethylbenzene                                    | 1,2-dioxygenase
           | 1,2-dioxygenase                                 |
           |                                                 |
           v                                                 v
    2-Hydroxy-6-oxo-                                     2-Hydroxy-
   octa-2,4-dienoate                                    acetophenone
           |
           |
           | 2-hydroxy-6-oxo-
           | octa-2,4-dienoate
           | hydrolase
           |
           v
Propanoate + 2-hydroxypenta-
     |        2,4-dienoate
     |              |
     |              |
     |              | 2-hydroxypenta-
     |              | 2,4-dienoate
     |              | hydratase
     v              |
Intermediary        v
 Metabolism    4-Hydroxy-2-
   (KEGG)      oxovalerate
                    |
                    |
                    | 4-hydroxy-2-
                    | oxovalerate
                    | aldolase
                    |
                    v
       Acetaldehyde + Pyruvate
            |             |
            |             |
            |             |
            |             |
            |             |
            |             |
            v             v
      Intermediary   Intermediary
       Metabolism     Metabolism
         (KEGG)         (KEGG)